PAs metabolism and their conjugating pathways to proteins and to hydroxyl-cinnamic acids (HCA)
Polyamines in Pollen: From Microsporogenesis to Fertilization. Iris Aloisi, et al. Front Plant Sci. 2016;7:155. PMC4757701, F1

PAs metabolism and their conjugating pathways to proteins and to hydroxyl-cinnamic acids (HCA). Free PA biosynthetic and catabolic pathways are highlighted in the yellow rectangle (A). The covalent binding to glutamyl residues of proteins gives rise to mono-γ glutamyl-PAs or to cross-links between proteins (bis-γ glutamyl-PAs) (B). The biosynthetic pathway of hydroxyl-cinnamic acids amides (HCAAs) in Arabidopsis thaliana stamens is reported according to (C). ADC, arginine decarboxylase; ARG, arginase; AIH, agmatine iminohydrolase; CDC, citrulline decarboxylase; NCPAH, N-carbamoylputrescine amidohydrolase; ODC, ornithine decarboxylase; SAMDC, S-adenosylmethionine decarboxylase; SPDS, spermidine synthase; SPMS, spermine synthase; PAO, polyamine oxidase; SSAT, spermidine/spermine N1-acetyltransferase; DAO, diamine oxidase; TGase, transglutaminase; SHT, Spd hydroxycinnamoyl transferase; CYP98A8/CYP98A9, P450 cytochromes; AtTMS1, Arabidopsis thaliana tapetum-specific methyltransferase, SDT, spermidine disinapoyltransferase.
